MNXR160974: Phospholipase A2 (16:1(9Z)/16:0) (phosphatidylethanolamine)

Reaction: hexadecanoate + a 1-acyl-sn-glycero-3-phosphoethanolamine (n-C16:1) = Phosphatidylethanolamine(16:1(9Z)/16:0) + H2O
Not balanced or not checked.

The same reaction in each source database:
- BiGG PLA2PE_HDE_PALM_c (Phospholipase A2 (16:1(9Z)/16:0) (phosphatidylethanolamine)): H+ + Hexadecanoate (n-C16:0) + 1-Acyl-sn-glycero-3-phosphoethanolamine (n-C16:1) = H2O H2O + Phosphatidylethanolamine(16:1(9Z)/16:0)
